Pathway: putrescine biosynthesis via agmatine pathway
Organism: Neisseria meningitidis serogroup C / serotype 2a (strain ATCC 700532 / DSM 15464 / FAM18)

Class: Amine and polyamine biosynthesis

Sub-pathway: putrescine from agmatine
Step 1 of 1: Agmatinase, gene speB (NMC1680), UniProt A1KVF9, EC 3.5.3.11
  agmatine + H2O = urea + putrescine [RHEA:13929]
  Cofactors: Mn(2+)
  Function: Catalyzes the formation of putrescine from agmatine.
  Evidence for the pathway: by sequence model
